Gene expression level changes in ethanol synthesis pathway
Improving Saccharomyces cerevisiae ethanol production and tolerance via RNA polymerase II subunit Rpb7. Zilong Qiu, et al. Biotechnol Biofuels. 2017;10:125. PMC5433082, F7

Gene expression level changes in ethanol synthesis pathway. Up-regulated genes (red arrows) from M1 in ethanol synthesis pathway
